Kinetic measurements of one enzymatic reaction
Rattus norvegicus: cathepsin L (EC 3.4.22.15), Ctsl (P07154). Source: Procongopain from Trypanosoma congolense is processed at basic pH: an unusual feature among cathepsin L-like cysteine proteases (PMID 12887059).
  forward direction; tissue liver; concentration(Enzyme) 2.4e-09 M, kcat/Km(2-Aminobenzoyl-RKVVNVSTGKAPEA-3-nitrotyrosine) 4.05e+05 ± 9000 M^-1 s^-1
Trypanosoma congolense: cruzipain (EC 3.4.22.51). Source: Procongopain from Trypanosoma congolense is processed at basic pH: an unusual feature among cathepsin L-like cysteine proteases (PMID 12887059).
  forward direction; tissue trypomastigote; pH 6, 37 °C; kcat 2.6 ± 0.1 s^-1, kcat/Km(2-Aminobenzoyl-RKVVNVSTGKAPEA-3-nitrotyrosine) 4.13e+06 M^-1 s^-1, Km(2-Aminobenzoyl-RKVVNVSTGKAPEA-3-nitrotyrosine) 6.3e-07 ± 1e-07 M, concentration(unknown compound) 1.6e-09 M, concentration(2-Aminobenzoyl-RKVVNVSTGKAPEA-3-nitrotyrosine) 2e-07 to 8.5e-06 M
  forward direction; tissue trypomastigote; activated by Dextran sulfate
  forward direction; tissue trypomastigote
Trypanosoma cruzi: cruzipain (EC 3.4.22.51), P25779. Source: Procongopain from Trypanosoma congolense is processed at basic pH: an unusual feature among cathepsin L-like cysteine proteases (PMID 12887059).
  forward direction
  values for wildtype, pH 6.0, 37.0 °C: kcat/Km(2-Aminobenzoyl-RKVVNVSTGKAPEA-3-nitrotyrosine) 6.5e+05 M^-1 s^-1

Reaction: H2O + 2-Aminobenzoyl-RKVVNVSTGKAPEA-3-nitrotyrosine <-> TGKAPEA-3-nitrotyrosine + 2-Aminobenzoyl-RKVVNVS (SABIO-RK)